Candidate Homo sapiens genes, from OCR of the figure and alias matching: CCND1, UBC, RELA, EGFR, UBA52, UBB, HRAS, NFKB1, SRC, STAT3, MAPK8, AKT1, NRAS, EGF, TNF, ADAM10, STOM, CYBA, UBR4, GAA, CMTM6, VAMP8, CD59, CDC50A, TOM1, SNAP23, CYBB, ITGAM, ITGB2, PLD1, C3AR1, ATP6V0C
Candidate Mus musculus genes, from OCR of the figure and alias matching: Ccnd1, Ubc, Rela, Egfr, Hras, Nfkb1, Src, ap, Apk, Stat3, Mapk8, Akt1, Nras, Egf, Tnf, Adam10, Stom, Cyba, Ubr4, Gaa, Cmtm6, Vamp8, Cdc50a, Tom1, Snap23, Cybb, Itgam, Itgb2, Pld1, C3ar1, Atp6v0c

Caption: A predicted interaction map of SARS-CoV-2 proteins and top 20 host proteins associated with cytokine signaling pathway and Neutrophils degranulation. Blue color represents the virus proteins, and brown color represents the human interactor proteins. (a) Sixteen SARS-CoV-2 proteins interact with human proteins associated with cytokine pathway. TP53, TNF, and MAPK3 (represent in green color) are highly weighted proteins and may regulate the cytokine production. (b) Thirteen SARS-CoV-2 proteins interact with human proteins associated with Neutrophils degranulation. Degree centrality analysis reveals that VAMP8, ITGAM, and STOM (represented in green color) are the key players in neutrophils degranulation process. (For interpretation of the references to color in this figure legend, the reader is referred to the web version of this article.)
Paper: In silico and in vitro studies reveal complement system drives coagulation cascade in SARS-CoV-2 pathogenesis. Ritudhwaj Tiwari, et al. Comput Struct Biotechnol J. 2020 Nov 11 ;18:3734-3744. PMC7657020, F3
Pathway figure: Predicted interaction map of SARS-CoV-2 proteins and top 20 host proteins associated with cytokine signaling pathway and Neutrophils degranulation
